# yxxF

Organism: Bacillus subtilis 168
Source: DBTBS 4.1

Genes
Genes Synonyms Direction Genome position Function COG ID
yxxF
- 4030710..4031645 COG0697GER

Operon evidence: Northern blotting (1.0 kb transcript)
Reference: Yoshida K, et al. (2000)

Promoters

No Data

Terminator

Terminator sequence Absolute position Position from stop codon Free energy [kcal/mol] Downstream of
TAAAAAGGCCTATGCGGCCTTTTTTTGTTTTAGGT
     >>>>>     <<<<<
4030684..4030698
12..26
-10.0
yxxF
